Pathway figure: Molecular events in autophagy pathway
Paper: Interplay between unfolded protein response and autophagy promotes tumor drug resistance. MING-MING YAN, et al. Oncol Lett. 2015 Oct;10(4):1959-1969. PMC4579870, F1
Possible Homo sapiens genes, matched automatically to the figure's text: ATG13, UVRAG, ATG12, ATG3, ATG7, ATG10, ATG5

Caption: Schematic diagram of molecular events in autophagy pathway. Autophagy is composed of initiation, vesicle nucleation, elongation, maturation, fusion with lysosome and lysosomal degradation. mTORC1, mammalian target of rapamycin complex1; AMPK, Adenosine 5′-monophosphate activated protein kinase; PI3KC3, class III PI3PK complex; LC3, light chain 3; 3-MA, 3-methyladenine.
